Relations of Homo sapiens STBD1 in Comparative Toxicogenomics Database, through Pathway Commons
Pathway Commons computed the links between genes from records about chemicals. Many just mean that two genes share a chemical or a treatment in the cited papers.

STBD1 has its expression controlled by PPARG [PMID 16197558].
STBD1 is affected by 17beta-estradiol [PMID 14699072]; 2,3,7,8-tetrachlorodibenzodioxine [PMID 20106945, 21632981]; 2,4,6-tribromophenol [PMID 31675489]; 2,4-dibromophenyl 2,4,6-tribromophenyl ether [PMID 31675489]; 3,3',5,5'-tetrabromobisphenol A [PMID 31675489]; Arsenic [PMID 25304211]; Bisphenol B [PMID 34186270]; CGP 52608 [PMID 28238834]; FR900359 [PMID 37730182]; Gold [PMID 28433809]; N(alpha)-methyl-L-tryptophan [PMID 31054353]; Selenium [PMID 19244175]; aflatoxin B1 [PMID 20106945]; benzo[a]pyrene [PMID 19770486, 20106945, 21632981, 21715664, 22228805, 27901495 and 1 more]; bisphenol A [PMID 31675489, 34186270]; bisphenol F [PMID 34186270]; caffeine [PMID 35688186]; carbamazepine [PMID 25979313]; ciglitazone [PMID 16197558]; cobalt dichloride [PMID 22202117, 24386269]; cyclosporin A [PMID 20106945, 25562108]; decabromodiphenyl ether [PMID 31675489]; doxorubicin [PMID 29803840]; ivermectin [PMID 32959892]; leflunomide [PMID 24136188, 28988120].
STBD1 is affected by poly(ethylene imine) [PMID 28433809]; quercetin [PMID 21632981]; raloxifene hydrochloride [PMID 14699072]; resorcinol [PMID 22623647]; silicon dioxide [PMID 23806026]; sodium arsenite [PMID 29301061, 29361514, 37682722]; sunitinib [PMID 31533062]; temozolomide [PMID 31758290]; triclosan [PMID 30510588]; urethane [PMID 28818685]; zinc dichloride [PMID 22202117].
STBD1 is in a complex with RORA.